The Porin-Sphingomyelinase Fusion Protein, SpmT (SpmT) Family (TC 1.B.79)
============================================================

Transporter Classification Database family. Class 1: Channels/Pores; subclass 1.B: β-Barrel Porins. 2 transport systems.

1.B.79.1.1  SpmT porin (N-terminus)-sphingomyelinase (external; C-terminus) of 490 aas and 8 putative transmembrane β-strands in a β-barrel. Transports glucose and phosphocholine (Speer et al. 2015)
  Example: SpmT of Mycobacterium tuberculosis [Actinobacteria]
  Substrates: phosphocholine, glucose
  Protein: spmT (P9WKQ1) - Sphingomyelinase - Mycobacterium tuberculosis (strain ATCC 25618 / H37Rv) - 1 TMS - Cell membrane / Multi-pass membrane protein

1.B.79.1.2  Putative endo/exonuclease/phosphatase family protein of 439 aas
  Example: Uncharacterized protein of Streptomyces ipomoeae [Actinobacteria]
  Protein: L1L857 - Endonuclease/exonuclease/phosphatase family protein - Streptomyces ipomoeae 91-03 - 1 TMS